Reaction: NADH (MNXM10) + D-xylulose 5-phosphate (MNXM186) + H(+) (MNXM1) = D-arabinitol 1-phosphate (MNXM3247) + NAD(+) (MNXM8)
Mass and charge balanced.

The same reaction in each source database:
- KEGG: D-Arabinitol 1-phosphate + NAD+ <=> D-Xylulose 5-phosphate + NADH + H+
- MetaCyc: D-arabinitol 1-phosphate + NAD+ <=> D-xylulose 5-phosphate + NADH + H+
- Rhea: D-arabinitol 1-phosphate + NAD(+) = D-xylulose 5-phosphate + NADH + H(+)
- ModelSEED: NAD + D-Arabinitol 1-phosphate = NADH + H+ + D-Xylulose5-phosphate

Names: D-arabitol-phosphate:NAD+ oxidoreductase; APDH; D-arabitol 1-phosphate dehydrogenase; D-arabitol 5-phosphate dehydrogenase; D-arabitol-phosphate dehydrogenase; R09544
EC numbers: 1.1.1.301 (D-arabitol-phosphate dehydrogenase)
Source identifiers: KEGG R09544, MetaCyc RXN-11106, Rhea 26002, ModelSEED rxn16386
MetaNetX MNXR112963
